A human gene variant entry

Variations
  mutations; OmimVar: 613785

Networks
  Complement cascade (nt06513)

Diseases
  Ehlers-Danlos syndrome periodontal type (H02240)

The variant described above: C1R mutation
KEGG variant 715v1, Homo sapiens
Type: Loss of function
Gene: C1R  complement C1r

References
  Kumar A et al. Current perspectives on primary immunodeficiency diseases. Clin Dev Immunol 13:223-59 (2006) doi:10.1080/17402520600800705
  Malfait F et al. The Ehlers-Danlos syndromes. Nat Rev Dis Primers 6:64 (2020) doi:10.1038/s41572-020-0194-9
